Organism: Prochlorococcus marinus (strain MIT 9215)

Sub-pathway: protoheme from protoporphyrin-IX
Step 1 of 1: Ferrochelatase, gene hemH (P9215_06061), UniProt A8G3P0, EC 4.98.1.1
  heme b + 2 H(+) = protoporphyrin IX + Fe(2+) [RHEA:22584]
  Location: Cytoplasm
  Function: Catalyzes the ferrous insertion into protoporphyrin IX.
  Evidence for the pathway: by sequence model

Pathway: protoheme biosynthesis (porphyrin-containing compound metabolism) in Prochlorococcus marinus (strain MIT 9215).
